Curated chemical-gene interactions, Comparative Toxicogenomics Database
Organism: Homo sapiens

Interactions in context:
- the compound analog binds to and results in increased activity of HCAR2 protein (PMID 20363624)
- [the compound analog binds to and results in increased activity of HCAR2 protein] which results in decreased abundance of Fatty Acids, Nonesterified (PMID 20363624)

Compound: Tetrazoles (MeSH D013777)
